RAF1

Organism: not recorded

Reactions it takes part in:
RAF1 => MAP2K1

Regulation:
GTPase HRas with GDP activates (+) RAF1
RAF1 activates (+) Dual specificity mitogen-activated protein kinase kinase